Curated chemical-gene interactions, Comparative Toxicogenomics Database
Organism: Pomatoschistus microps

The compound results in decreased activity of protein:
- ACHE (PMID 19628251)

Compound: Mercury (MeSH D008628)
